Rotenone (part 4 of 8)
Rattus norvegicus, Comparative Toxicogenomics Database, MeSH D012402

- nardosinone inhibits the reaction [Rotenone results in increased expression of SNCA protein] (PMID 35728354)
- nootkatone inhibits the reaction [Rotenone results in increased expression of SNCA protein] (PMID 35833337)
- Roflumilast inhibits the reaction [Rotenone results in increased expression of SNCA protein] (PMID 37105514)
- Rotenone promotes the reaction [SNCA protein binds to SNCA protein binds to SNCA protein] (PMID 25433145)
- Rotenone results in increased expression of and results in increased phosphorylation of SNCA protein (PMID 29649621)
- Rotenone results in increased phosphorylation of and results in increased expression of SNCA protein (PMID 25433145)
- SNCA protein promotes the reaction [Rotenone results in decreased abundance of Dopamine] (PMID 26075822)
- SNCA protein promotes the reaction [Rotenone results in decreased expression of TH protein] (PMID 26075822)
- SNCA protein results in increased susceptibility to Rotenone (PMID 26075822)
- Valproic Acid inhibits the reaction [Rotenone affects the localization of SNCA protein modified form] (PMID 19626387)
- Valproic Acid inhibits the reaction [Rotenone results in increased ubiquitination of SNCA protein] (PMID 19626387)
- vinpocetine inhibits the reaction [Rotenone results in increased expression of SNCA protein] (PMID 36965781)
- YWHAE mutant form promotes the reaction [Rotenone results in increased expression of SNCA protein] (PMID 24002177)
- 1-(1-acetyl-piperidine-4-yl)-3-adamantan-1-yl-urea inhibits the reaction [Rotenone results in decreased expression of SOD1 mRNA] (PMID 30472438)
- 1-trifluoromethoxyphenyl-3-(1-propionylpiperidine-4-yl)urea inhibits the reaction [[Docosahexaenoic Acids co-treated with Rotenone] results in increased expression of SOD1 mRNA] (PMID 33279658)
- Catechin inhibits the reaction [Rotenone results in decreased activity of SOD1 protein] (PMID 35337893)
- [Docosahexaenoic Acids co-treated with Rotenone] results in increased expression of SOD1 mRNA (PMID 33279658)
- Quercetin analog inhibits the reaction [Rotenone results in increased expression of SOD1 mRNA] (PMID 17079513)
- Quercetin inhibits the reaction [Rotenone results in decreased activity of SOD1 protein] (PMID 35337893)
- Quercetin inhibits the reaction [Rotenone results in increased expression of SOD1 mRNA] (PMID 17070561)
- Antiparkinson Agents inhibits the reaction [Rotenone results in decreased expression of SOD2 mRNA] (PMID 21807080)
- Plant Extracts inhibits the reaction [Rotenone results in increased activity of SOD2 protein] (PMID 17070561, 17079513)
- Plant Extracts inhibits the reaction [Rotenone results in increased expression of SOD2 mRNA] (PMID 17070561, 17079513)
- PQQ Cofactor inhibits the reaction [Rotenone results in decreased activity of SOD2 protein] (PMID 25843018)
- Quercetin analog inhibits the reaction [Rotenone results in increased activity of SOD2 protein] (PMID 17079513)
- Quercetin analog inhibits the reaction [Rotenone results in increased expression of SOD2 mRNA] (PMID 17079513)
- Quercetin inhibits the reaction [Rotenone results in increased activity of SOD2 protein] (PMID 17070561)
- Quercetin inhibits the reaction [Rotenone results in increased expression of SOD2 mRNA] (PMID 17070561)
- 2-(2-amino-3-methoxyphenyl)-4H-1-benzopyran-4-one inhibits the reaction [Aprepitant inhibits the reaction [Rotenone results in increased expression of SQSTM1 protein]] (PMID 37224993)
- 7-methyl-5-(1-((3-(trifluoromethyl)phenyl)acetyl)-2,3-dihydro-1H-indol-5-yl)-7H-pyrrolo(2,3-d)pyrimidin-4-amine inhibits the reaction [Rotenone results in increased expression of SQSTM1 protein] (PMID 33137417)
- Aprepitant inhibits the reaction [Rotenone results in increased expression of SQSTM1 protein] (PMID 37224993)
- Chloroquine inhibits the reaction [Venlafaxine Hydrochloride inhibits the reaction [Rotenone results in decreased expression of SQSTM1 protein]] (PMID 35104487)
- dorsomorphin promotes the reaction [Rotenone results in increased expression of SQSTM1 protein] (PMID 33137417)
- Venlafaxine Hydrochloride inhibits the reaction [Rotenone results in decreased expression of SQSTM1 protein] (PMID 35104487)
- ZLN005 inhibits the reaction [Rotenone results in decreased expression of SSBP1 protein] (PMID 33515431)
- Risperidone inhibits the reaction [Rotenone results in decreased expression of STAT3 mRNA] (PMID 17442543)
- [Rotenone co-treated with asiaticoside] results in decreased expression of STX1A mRNA (PMID 28238857)
- [Rotenone co-treated with Levodopa] results in decreased expression of STX1A mRNA (PMID 28238857)
- [asiaticoside co-treated with Rotenone] results in decreased expression of SYNJ1 mRNA (PMID 28238857)
- [Levodopa co-treated with Rotenone] results in decreased expression of SYNJ1 mRNA (PMID 28238857)
- fasudil inhibits the reaction [Rotenone results in decreased expression of SYP mRNA] (PMID 32481507)
- PQQ Cofactor inhibits the reaction [Rotenone results in decreased expression of TFAM mRNA] (PMID 30240821)
- PQQ Cofactor inhibits the reaction [Rotenone results in decreased expression of TFAM protein] (PMID 30240821)
- Resveratrol inhibits the reaction [Rotenone results in decreased expression of TFAM mRNA] (PMID 26770656)
- Resveratrol inhibits the reaction [Rotenone results in decreased expression of TFAM protein] (PMID 26770656)
- Rotenone inhibits the reaction [TGFB1 protein results in decreased abundance of Glutathione] (PMID 14732287)
- Rotenone inhibits the reaction [TGFB1 protein results in increased abundance of Reactive Oxygen Species] (PMID 14732287)
- 1-trifluoromethoxyphenyl-3-(1-propionylpiperidine-4-yl)urea inhibits the reaction [Docosahexaenoic Acids inhibits the reaction [Rotenone results in decreased expression of TH protein]] (PMID 33279658)
- 2-(2-amino-3-methoxyphenyl)-4H-1-benzopyran-4-one inhibits the reaction [Aprepitant inhibits the reaction [Rotenone results in decreased expression of TH protein]] (PMID 37224993)
- alpha-Tocopherol inhibits the reaction [Rotenone results in decreased expression of TH protein] (PMID 15790535)
- Apigenin inhibits the reaction [Rotenone results in decreased expression of TH protein] (PMID 28389404)
- Aprepitant inhibits the reaction [Rotenone results in decreased expression of TH protein] (PMID 37224993)
- [asiaticoside co-treated with Rotenone] results in decreased expression of TH protein (PMID 28238857)
- Catechin inhibits the reaction [Rotenone results in decreased activity of TH protein] (PMID 35337893)
- Dabigatran inhibits the reaction [Rotenone results in decreased expression of TH mRNA] (PMID 28585189)
- Docosahexaenoic Acids inhibits the reaction [Rotenone results in decreased expression of TH protein] (PMID 33279658)
- Edaravone inhibits the reaction [Rotenone results in decreased expression of TH protein] (PMID 27108097)
- icariin inhibits the reaction [Rotenone results in decreased expression of TH protein] (PMID 31251943)
- [Levodopa co-treated with Rotenone] results in decreased expression of TH protein (PMID 28238857)
- Melatonin inhibits the reaction [Rotenone results in decreased expression of TH protein] (PMID 18289173)
- montelukast inhibits the reaction [Rotenone results in increased expression of TH protein] (PMID 30222980)
- nardosinone inhibits the reaction [Rotenone results in decreased expression of TH protein] (PMID 35728354)
- nootkatone inhibits the reaction [Rotenone results in decreased expression of TH protein] (PMID 35833337)
- PQQ Cofactor inhibits the reaction [Rotenone results in decreased expression of TH protein] (PMID 26276080, 27108097)
- [[propionic acid co-treated with fasudil] affects the susceptibility to Rotenone] which results in increased expression of TH mRNA (PMID 32481507)
- Quercetin inhibits the reaction [Rotenone results in decreased activity of TH protein] (PMID 35337893)
- Quercetin inhibits the reaction [Rotenone results in decreased expression of TH protein] (PMID 23357119)
- salubrinal inhibits the reaction [Rotenone results in decreased expression of TH protein] (PMID 26446018)
- saxagliptin inhibits the reaction [Rotenone results in decreased expression of TH protein] (PMID 25446674)
- Selegiline inhibits the reaction [Rotenone results in decreased expression of TH protein] (PMID 16490285)
- Sulpiride inhibits the reaction [Rotenone results in decreased expression of TH protein] (PMID 18289173)
- taxifolin inhibits the reaction [Rotenone results in decreased activity of TH protein] (PMID 35187747)
- TH protein results in increased susceptibility to Rotenone (PMID 14622122)
- vinpocetine inhibits the reaction [Rotenone results in increased expression of TLR4 protein] (PMID 36965781)
- 1-((5-chloro-1H-indol-2-yl)carbonyl)-4-methylpiperazine inhibits the reaction [Rotenone results in increased expression of TNF mRNA] (PMID 30408497)
- 1-((5-chloro-1H-indol-2-yl)carbonyl)-4-methylpiperazine inhibits the reaction [Rotenone results in increased expression of TNF protein] (PMID 30408497)
- 5-hydroxydecanoic acid inhibits the reaction [Diazoxide inhibits the reaction [Rotenone results in increased expression of TNF protein]] (PMID 19012619)
- 5-hydroxydecanoic acid inhibits the reaction [N-(1-methylethyl)-1,1,2-trimethylpropylamine inhibits the reaction [Rotenone results in increased expression of TNF protein]] (PMID 17356569)
- 5-hydroxydecanoic acid inhibits the reaction [Pinacidil inhibits the reaction [Rotenone results in increased expression of TNF protein]] (PMID 19012619)
- Agmatine inhibits the reaction [Rotenone results in increased expression of TNF protein] (PMID 30001633)
- Antiparkinson Agents inhibits the reaction [Rotenone results in decreased expression of TNF mRNA] (PMID 21807080)
- Apigenin inhibits the reaction [Rotenone results in increased expression of TNF mRNA] (PMID 28389404)
- caryophyllene inhibits the reaction [Rotenone results in increased expression of TNF protein] (PMID 27316720)
- Catechin inhibits the reaction [Rotenone results in increased expression of TNF mRNA] (PMID 35337893)
- Dabigatran inhibits the reaction [Rotenone results in increased expression of TNF mRNA] (PMID 28585189)
- Diazoxide inhibits the reaction [Rotenone results in increased expression of TNF protein] (PMID 19012619)
- Exenatide inhibits the reaction [Rotenone results in increased expression of TNF] (PMID 28918840)
- montelukast inhibits the reaction [Rotenone results in increased expression of TNF protein] (PMID 30222980)
- N-(1-methylethyl)-1,1,2-trimethylpropylamine inhibits the reaction [Rotenone results in increased expression of TNF mRNA] (PMID 17356569)
- N-(1-methylethyl)-1,1,2-trimethylpropylamine inhibits the reaction [Rotenone results in increased expression of TNF protein] (PMID 17356569)
- nardosinone inhibits the reaction [Rotenone results in increased expression of TNF protein] (PMID 35728354)
- Pinacidil inhibits the reaction [Rotenone results in increased expression of TNF protein] (PMID 19012619)
- Quercetin inhibits the reaction [Rotenone results in increased expression of TNF mRNA] (PMID 35337893)
- Resveratrol inhibits the reaction [Rotenone results in increased expression of TNF mRNA] (PMID 23593274)
- Roflumilast inhibits the reaction [Rotenone results in increased expression of TNF protein] (PMID 36706892)
- saxagliptin inhibits the reaction [Rotenone results in increased expression of TNF protein] (PMID 25446674)
- troxerutin inhibits the reaction [Rotenone results in increased expression of TNF protein] (PMID 32115830)
- Ursodeoxycholic Acid inhibits the reaction [Rotenone results in increased expression of TNF protein] (PMID 25502462)
- vinpocetine inhibits the reaction [Rotenone results in increased expression of TNF protein] (PMID 36965781)
- Catechin inhibits the reaction [Rotenone results in increased expression of TP53 mRNA] (PMID 35337893)
- montelukast inhibits the reaction [Rotenone results in increased expression of TP53 mRNA] (PMID 30222980)
- Quercetin inhibits the reaction [Rotenone results in increased expression of TP53 mRNA] (PMID 35337893)
- Resveratrol inhibits the reaction [Rotenone results in increased activity of XDH protein] (PMID 27016191)
- taxifolin inhibits the reaction [Rotenone results in increased activity of XDH protein] (PMID 35187747)

Effects on cell and tissue processes:
- Agmatine inhibits the reaction [Rotenone affects adult walking behavior] (PMID 30001633)
- Rotenone affects adult walking behavior (PMID 30001633)
- Histone Deacetylase Inhibitors inhibits the reaction [icariin inhibits the reaction [Rotenone results in decreased aerobic respiration]], in PC12 Cells (PMID 31251943)
- icariin inhibits the reaction [Rotenone results in decreased aerobic respiration], in PC12 Cells (PMID 31251943)
- Rotenone results in decreased aerobic respiration, in Mitochondria, Liver (PMID 24295472)
- Rotenone results in decreased aerobic respiration, in Dopaminergic Neurons, Cell Line (PMID 26141520)
- Rotenone results in decreased aerobic respiration, in PC12 Cells (PMID 31251943)
- ADIPOQ protein promotes the reaction [Rotenone results in increased AMP-activated protein kinase activity], in Myocytes, Cardiac, Cell Line, Transformed (PMID 33137417)
- dorsomorphin inhibits the reaction [ADIPOQ protein promotes the reaction [Rotenone results in increased AMP-activated protein kinase activity]], in Myocytes, Cardiac, Cell Line, Transformed (PMID 33137417)
- dorsomorphin inhibits the reaction [Rotenone results in increased AMP-activated protein kinase activity], in Myocytes, Cardiac, Cell Line, Transformed (PMID 33137417)
- Rotenone results in increased AMP-activated protein kinase activity, in Myocytes, Cardiac, Cell Line, Transformed (PMID 33137417)
- Rotenone results in increased apoptotic chromosome condensation, in Corpus Striatum, Neurons (PMID 36706892)
- Rotenone results in increased apoptotic chromosome condensation, in Substantia Nigra, Neurons (PMID 36706892)
- Rotenone inhibits the reaction [dibutyldichlorotin results in increased apoptotic DNA fragmentation], in Thymus Gland, Cells (PMID 11097871)
- Rotenone inhibits the reaction [tributyltin results in increased apoptotic DNA fragmentation], in Thymus Gland, Cells (PMID 11097871)
- [3-bromo-2-oxopropionic acid co-treated with Rotenone] results in increased apoptotic process, in Heart Ventricles (PMID 31585160)
- 5233705 compound inhibits the reaction [GHRL protein inhibits the reaction [Rotenone results in increased apoptotic process]], in Retina, Ganglia, Cell Line (PMID 29174113)
- aspartyl-glutamyl-valyl-aspartal inhibits the reaction [Rotenone results in increased apoptotic process], in Mesencephalon, Neurons (PMID 14622122)
- Bibenzyls inhibits the reaction [Rotenone results in increased apoptotic process], in PC12 Cells (PMID 27180985)
- GAPDH mutant form promotes the reaction [Rotenone results in increased apoptotic process], in Myocardium, Cell Line (PMID 25725130)
- GAPDH protein affects the reaction [Rotenone results in increased apoptotic process], in PC12 Cells (PMID 21736921)
- GHRL protein inhibits the reaction [Rotenone results in increased apoptotic process], in Retina, Ganglia, Cell Line (PMID 29174113)
- GHSR protein affects the reaction [GHRL protein inhibits the reaction [Rotenone results in increased apoptotic process]], in Retina, Ganglia, Cell Line (PMID 29174113)
- NFE2L2 protein affects the reaction [Bibenzyls inhibits the reaction [Rotenone results in increased apoptotic process]], in PC12 Cells (PMID 27180985)
- Quercetin inhibits the reaction [Rotenone results in increased apoptotic process], in Brain, Substantia Nigra (PMID 23357119)
- repaglinide inhibits the reaction [Rotenone results in increased apoptotic process], in Corpus Striatum (PMID 36538285)
- Reserpine inhibits the reaction [Rotenone results in increased apoptotic process], in PC12 Cells (PMID 15659109)
- Resveratrol inhibits the reaction [Rotenone results in increased apoptotic process], in PC12 Cells (PMID 26770656)
- Rotenone inhibits the reaction [dibutyldichlorotin results in increased apoptotic process], in Thymus Gland, Cells (PMID 11097871)
- Rotenone inhibits the reaction [tributyltin results in increased apoptotic process], in Thymus Gland, Cells (PMID 11097871)
- Rotenone results in decreased apoptotic process, in Aorta, Myocytes, Smooth Muscle, Cells, Cultured (PMID 11121805)
- Rotenone results in increased apoptotic process, in PC12 Cells (PMID 15659109, 21736921, 26770656)
- Rotenone results in increased apoptotic process, in Mesencephalon, Neurons (PMID 14622122)
- Rotenone results in increased apoptotic process, in Heart, Cell Line (PMID 25725130)
- Rotenone results in increased apoptotic process, in Dopaminergic Neurons, Cell Line, Tumor (PMID 18538940)
- Rotenone results in increased apoptotic process, in Brain, Substantia Nigra (PMID 23357119)
- Rotenone results in increased apoptotic process, in Retina, Ganglia, Cell Line (PMID 29174113)
- Rotenone results in increased apoptotic process, in Corpus Striatum (PMID 36538285)
- Sirolimus inhibits the reaction [GHRL protein inhibits the reaction [Rotenone results in increased apoptotic process]], in Retina, Ganglia, Cell Line (PMID 29174113)
- 3-(2,4-dichloro-5-methoxyphenyl)-2-sulfanyl-4(3H)-quinazolinone inhibits the reaction [Rotenone results in increased astrocyte activation], in Olfactory Bulb, Astrocytes (PMID 32088201)
- caryophyllene inhibits the reaction [Rotenone results in increased astrocyte activation], in Corpus Striatum, Astrocytes (PMID 27316720)
- empagliflozin inhibits the reaction [[Rotenone results in increased astrocyte activation] which results in increased abundance of GFAP protein], in Pars Compacta (PMID 35654124)
- repaglinide inhibits the reaction [[Rotenone results in increased astrocyte activation] which results in increased expression of GFAP protein], in Pars Compacta (PMID 36538285)
- Rotenone results in increased astrocyte activation, in Olfactory Bulb, Astrocytes (PMID 32088201)
- Rotenone results in increased astrocyte activation, in Corpus Striatum (PMID 27316720)
- Rotenone results in increased astrocyte activation, in Pars Compacta (PMID 35654124, 36538285)
- Rotenone results in increased astrocyte activation (PMID 36965781)
- [Rotenone results in increased astrocyte activation] which results in increased abundance of GFAP protein, in Pars Compacta (PMID 35654124)
- [Rotenone results in increased astrocyte activation] which results in increased expression of GFAP protein, in Pars Compacta (PMID 36538285)
- vinpocetine inhibits the reaction [Rotenone results in increased astrocyte activation] (PMID 36965781)
- GAPDH mutant form inhibits the reaction [Rotenone results in decreased ATP biosynthetic process], in Heart, Cell Line (PMID 25725130)
- Resveratrol inhibits the reaction [Rotenone results in decreased ATP biosynthetic process], in PC12 Cells (PMID 26770656)
- Rotenone results in decreased ATP biosynthetic process, in Heart, Cell Line (PMID 25725130)
- Rotenone results in decreased ATP biosynthetic process, in PC12 Cells (PMID 26770656)
- Rotenone results in decreased ATP hydrolysis activity, in Liver, Mitochondria (PMID 35253580)
- EXOG protein inhibits the reaction [[Rotenone affects ATP metabolic process] which results in decreased abundance of Adenosine Triphosphate], in PC12 Cells, Mitochondria (PMID 33515431)
- Rotenone affects ATP metabolic process, in Insulin-Secreting Cells, Cell Line, Tumor (PMID 35544339)
- Rotenone affects ATP metabolic process, in Liver, Mitochondria (PMID 35253580)
- Rotenone affects ATP metabolic process, in PC12 Cells, Mitochondria (PMID 33515431)
- [Rotenone affects ATP metabolic process] which results in decreased abundance of Adenosine Triphosphate, in Insulin-Secreting Cells, Cell Line, Tumor (PMID 35544339)
- [Rotenone affects ATP metabolic process] which results in decreased abundance of Adenosine Triphosphate, in Liver, Mitochondria (PMID 35253580)
- [Rotenone affects ATP metabolic process] which results in decreased abundance of Adenosine Triphosphate, in PC12 Cells, Mitochondria (PMID 33515431)
- GAPDH mutant form promotes the reaction [Rotenone results in increased autophagy], in Myocardium, Cell Line (PMID 25725130)
- Rotenone results in increased autophagy, in Heart, Cell Line (PMID 25725130)
- CRLS1 protein affects the reaction [Rotenone results in increased autophagy of mitochondrion], in Brain, Neurons, Cells, Cultured (PMID 24036476)
- Rotenone results in increased autophagy of mitochondrion, in Brain, Neurons, Cells, Cultured (PMID 24036476)
- [Rotenone results in increased autophagy of mitochondrion] which affects the localization of Cardiolipins, in Brain, Neurons, Cells, Cultured, Mitochondrial Membranes (PMID 24036476)
- [Rotenone results in increased autophagy of mitochondrion] which affects the localization of Phosphatidic Acids, in Brain, Neurons, Cells, Cultured, Mitochondrial Membranes (PMID 24036476)
- Rotenone affects calcium ion homeostasis, in Plasma (PMID 35187747)
- [Rotenone affects calcium ion homeostasis] which results in increased abundance of Calcium, in Plasma (PMID 35187747)
- taxifolin inhibits the reaction [[Rotenone affects calcium ion homeostasis] which results in increased abundance of Calcium], in Plasma (PMID 35187747)
- Roflumilast inhibits the reaction [[Rotenone affects cAMP metabolic process] which results in decreased abundance of Cyclic AMP], in Corpus Striatum (PMID 36706892)
- Rotenone affects cAMP metabolic process, in Corpus Striatum (PMID 25446674, 36706892)
- [Rotenone affects cAMP metabolic process] which results in decreased abundance of Cyclic AMP, in Corpus Striatum (PMID 25446674, 36706892)
- saxagliptin inhibits the reaction [Rotenone affects cAMP metabolic process], in Corpus Striatum (PMID 25446674)
- saxagliptin inhibits the reaction [[Rotenone affects cAMP metabolic process] which results in decreased abundance of Cyclic AMP], in Corpus Striatum (PMID 25446674)
- Rotenone results in increased cannabinoid biosynthetic process, in Corpus Striatum (PMID 27317300)
- [Rotenone results in increased cannabinoid biosynthetic process] which results in increased abundance of N-acylethanolamines, in Corpus Striatum (PMID 27317300)
- [Rotenone results in increased cannabinoid biosynthetic process] which results in increased abundance of oleoylethanolamide, in Corpus Striatum (PMID 27317300)
- [Rotenone results in increased cannabinoid biosynthetic process] which results in increased abundance of palmidrol, in Corpus Striatum (PMID 27317300)
- Agmatine inhibits the reaction [Rotenone results in increased cell death], in Brain, Dopaminergic Neurons (PMID 30001633)
- AGT protein inhibits the reaction [Rotenone results in increased cell death], in Mesencephalon, Cells, Cultured (PMID 15910763)
- alpha-Tocopherol inhibits the reaction [Rotenone results in increased cell death], in Mesencephalon, Cells, Cultured (PMID 15910763)
- Amitriptyline inhibits the reaction [Rotenone results in increased cell death], in PC12 Cells (PMID 19135049)
- Apigenin inhibits the reaction [Rotenone results in increased cell death], in Substantia Nigra, Neurons (PMID 28389404)
- Calcimycin promotes the reaction [Rotenone results in increased cell death], in PC12 Cells (PMID 16115015)
- Chloroquine inhibits the reaction [Venlafaxine Hydrochloride inhibits the reaction [Rotenone results in increased cell death]], in Neostriatum, Dopaminergic Neurons (PMID 35104487)
- Chloroquine inhibits the reaction [Venlafaxine Hydrochloride inhibits the reaction [Rotenone results in increased cell death]], in Substantia Nigra, Dopaminergic Neurons (PMID 35104487)
- CTNNB1 mutant form promotes the reaction [Rotenone results in increased cell death], in PC12 Cells (PMID 27045591)
- Dizocilpine Maleate inhibits the reaction [Rotenone results in increased cell death], in Mesencephalon, Cells, Cultured (PMID 15910763)
- echinacoside inhibits the reaction [Rotenone results in increased cell death], in Embryo, Mammalian, Neurons, Cells, Cultured (PMID 23189969)
- Fluoxetine promotes the reaction [Rotenone results in increased cell death], in PC12 Cells (PMID 19135049)
- ginsenoside Rg1 inhibits the reaction [Rotenone results in increased cell death], in Substantia Nigra, Neurons, Cells, Cultured (PMID 17123556)
- Lithium Chloride inhibits the reaction [Rotenone results in increased cell death], in PC12 Cells (PMID 27045591)
- Losartan promotes the reaction [AGT protein inhibits the reaction [Rotenone results in increased cell death]], in Mesencephalon, Cells, Cultured (PMID 15910763)
- Melatonin inhibits the reaction [Calcimycin promotes the reaction [Rotenone results in increased cell death]], in PC12 Cells (PMID 16115015)
- Mifepristone inhibits the reaction [ginsenoside Rg1 inhibits the reaction [Rotenone results in increased cell death]], in Substantia Nigra, Neurons, Cells, Cultured (PMID 17123556)
- montelukast inhibits the reaction [Rotenone results in increased cell death], in Corpus Striatum, Dopaminergic Neurons (PMID 30222980)
- PD 123319 inhibits the reaction [AGT protein inhibits the reaction [Rotenone results in increased cell death]], in Mesencephalon, Cells, Cultured (PMID 15910763)
- [Rotenone co-treated with Polylactic Acid-Polyglycolic Acid Copolymer] results in increased cell death, in Superior Colliculi, Neurons (PMID 23816754)
- Rotenone promotes the reaction [Ethyl Methanesulfonate results in increased cell death], in Hepatocytes, Cells, Cultured (PMID 10967318)
- Rotenone results in increased cell death, in PC12 Cells (PMID 16115015, 19135049, 27045591)
- Rotenone results in increased cell death, in Mesencephalon, Cells, Cultured (PMID 15910763)
- Rotenone results in increased cell death, in Substantia Nigra, Neurons, Cells, Cultured (PMID 17123556)
- Rotenone results in increased cell death, in Substantia Nigra, Dopaminergic Neurons (PMID 28526446, 35104487)
- Rotenone results in increased cell death, in Embryo, Mammalian, Neurons, Cells, Cultured (PMID 23189969)
- Rotenone results in increased cell death, in Brain, Dopaminergic Neurons (PMID 21736921, 30001633)
- Rotenone results in increased cell death, in Substantia Nigra, Neurons (PMID 28389404)
- Rotenone results in increased cell death, in Corpus Striatum, Dopaminergic Neurons (PMID 28526446, 30222980)
- Rotenone results in increased cell death, in Neostriatum, Dopaminergic Neurons (PMID 35104487)
- SB 216763 inhibits the reaction [Rotenone results in increased cell death], in PC12 Cells (PMID 27045591)
- thymoquinone inhibits the reaction [Rotenone results in increased cell death], in Substantia Nigra, Dopaminergic Neurons (PMID 28526446)
- thymoquinone inhibits the reaction [Rotenone results in increased cell death], in Corpus Striatum, Dopaminergic Neurons (PMID 28526446)
- Tranylcypromine inhibits the reaction [Rotenone results in increased cell death], in PC12 Cells (PMID 19135049)
- Venlafaxine Hydrochloride inhibits the reaction [Rotenone results in increased cell death], in Neostriatum, Dopaminergic Neurons (PMID 35104487)
- Venlafaxine Hydrochloride inhibits the reaction [Rotenone results in increased cell death], in Substantia Nigra, Dopaminergic Neurons (PMID 35104487)
- 5233705 compound inhibits the reaction [GHRL protein inhibits the reaction [Rotenone results in decreased cell growth]], in Retina, Ganglia, Cell Line (PMID 29174113)
- GHRL protein inhibits the reaction [Rotenone results in decreased cell growth], in Retina, Ganglia, Cell Line (PMID 29174113)
- GHSR protein affects the reaction [GHRL protein inhibits the reaction [Rotenone results in decreased cell growth]], in Retina, Ganglia, Cell Line (PMID 29174113)
- Rotenone results in decreased cell growth, in Retina, Ganglia, Cell Line (PMID 29174113)
- Sirolimus inhibits the reaction [GHRL protein inhibits the reaction [Rotenone results in decreased cell growth]], in Retina, Ganglia, Cell Line (PMID 29174113)
- Bibenzyls inhibits the reaction [Rotenone results in decreased cell population proliferation], in PC12 Cells (PMID 28245986)
- CTNNB1 mutant form promotes the reaction [Rotenone results in decreased cell population proliferation], in PC12 Cells (PMID 27045591)
- Decitabine promotes the reaction [Rotenone results in decreased cell population proliferation], in Mesencephalon, Neurons, Cell Line, Transformed (PMID 23441691)
- GAPDH mutant form inhibits the reaction [Rotenone results in decreased cell population proliferation], in Heart, Cell Line (PMID 25725130)
- HSPA5 mutant form inhibits the reaction [Rifampin inhibits the reaction [Rotenone results in decreased cell population proliferation]], in PC12 Cells (PMID 24638036)
- HSPA5 mutant form promotes the reaction [Rotenone results in decreased cell population proliferation], in PC12 Cells (PMID 24638036)
- Lithium Chloride inhibits the reaction [Rotenone results in decreased cell population proliferation], in PC12 Cells (PMID 27045591)
- PPARGC1A protein affects the reaction [Resveratrol inhibits the reaction [Rotenone results in decreased cell population proliferation]], in PC12 Cells (PMID 26770656)
- Resveratrol inhibits the reaction [Rotenone results in decreased cell population proliferation], in PC12 Cells (PMID 26770656)
- Rifampin inhibits the reaction [Rotenone results in decreased cell population proliferation], in PC12 Cells (PMID 24638036)
- Rotenone results in decreased cell population proliferation, in PC12 Cells (PMID 18579341, 24002177, 24638036)
